Drug: Biapenem (JAN/USAN/INN)
KEGG drug D01057
Also called: Omegacin (TN)

Properties
  Formula: C15H18N4O4S
  Exact mass: 350.1049
  Mol weight: 350.40

Efficacy
  Antibacterial, Cell wall biosynthesis inhibitor

Targets
  penicillin binding protein

Pathways of the targets
  Peptidoglycan biosynthesis (ko00550)

Interactions
  Drug interaction

Class
  Antibacterial
  DG01710  beta-Lactam antibiotic
  DG01713  Penicillin skeleton group
  DG01458  Carbapenem

Classification
  Anatomical Therapeutic Chemical (ATC) classification > J ANTIINFECTIVES FOR SYSTEMIC USE > J01 ANTIBACTERIALS FOR SYSTEMIC USE > J01D OTHER BETA-LACTAM ANTIBACTERIALS > J01DH Carbapenems > J01DH05 Biapenem
  Therapeutic category of drugs in Japan > 6  Agents against pathologic organisms and parasites > 61  Antibiotics > 613  Acting mainly on gram-positive and gram-negative bacteria > 6139  Others
  Drug groups > Antibacterial > DG01710  beta-Lactam antibiotic > DG01713  Penicillin skeleton group > DG01458  Carbapenem
  Drug classes > Antibacterial > DG01458  Carbapenem
  Antimicrobials > Antibacterials > Cell wall biosynthesis inhibitor, beta-lactam > Carbapenem
  Antimicrobials abbreviations > Antibacterials > Cell wall biosynthesis inhibitor, beta-lactam > Carbapenem
  New drug approvals in Japan [br08318.html] > Drugs with new active ingredients

Comment
  Same as: C11268
  Therapeutic category: 6139
  ATC code: J01DH05
  Product: D01057<JP>

Cross-references
  CAS: 120410-24-4
  PubChem: 7848120
  LigandBox: D01057
  NIKKAJI: J550.678F
